RHEA:24536: tryptophan 2,3-dioxygenase

Enzyme classification: EC 1.13.11.11, tryptophan 2,3-dioxygenase; EC 1.13.11.52, indoleamine 2,3-dioxygenase
Equation: L-tryptophan + O2 = N-formyl-L-kynurenine
Left side:
- L-tryptophan [L-tryptophan zwitterion]: CHEBI:57912; formula C11H12N2O2, charge 0; SMILES [NH3+][C@@H](Cc1c[nH]c2ccccc12)C(=O)[O-]
- O2 [dioxygen]: CHEBI:15379; formula O2, charge 0; SMILES O=O
Right side:
- N-formyl-L-kynurenine [N-formyl-L-kynurenine zwitterion]: CHEBI:58629; formula C11H12N2O4, charge 0; SMILES [NH3+][C@@H](CC(=O)c1ccccc1NC=O)C(=O)[O-]
Reaction SMILES (left to right): [NH3+][C@@H](CC1=CNC2=C1C=CC=C2)C(=O)[O-].O=O>>[NH3+][C@@H](CC(=O)C1=CC=CC=C1NC=O)C(=O)[O-]
Status: approved, chemically balanced.
Gene Ontology function: GO:0004833 L-tryptophan 2,3-dioxygenase activity
Cross-references: Reactome R-HSA-198563.5; Reactome R-HSA-71188.4; Reactome R-HSA-888614.5; MetaCyc RXN-8665; KEGG R00678

Enzymes curated in Swiss-Prot (107 proteins, 99 organisms):
- Aedes aegypti (Yellowfever mosquito) (Culex aegypti): AAEL000428, Tryptophan 2,3-dioxygenase (Q17P71; experimental; PMID:17212352)
- Aspergillus candidus: acdA, Indoleamine 2,3-dioxygenase acdA (A0A2I2F272; physiological direction left-to-right; experimental; PMID:35748771)
- Caenorhabditis elegans: tdo-2, Tryptophan 2,3-dioxygenase (Q09474; experimental; PMID:27995966)
- Cupriavidus metallidurans (strain ATCC 43123 / DSM 2839 / NBRC 102507 / CH34) (Ralstonia metallidurans): kynA, Tryptophan 2,3-dioxygenase (Q1LK00; experimental; PMID:14700627, PMID:17198384)
- Drosophila melanogaster (Fruit fly): v, Tryptophan 2,3-dioxygenase (P20351; experimental; PMID:23333332)
- Homo sapiens (Human): IDO1, Indoleamine 2,3-dioxygenase 1 (P14902; experimental; PMID:17671174, PMID:18026683); TDO2, Tryptophan 2,3-dioxygenase (P48775; experimental; PMID:25066423, PMID:27762317, PMID:28285122); IDO2, Indoleamine 2,3-dioxygenase 2 (Q6ZQW0; experimental; PMID:17671174)
- Mus musculus (Mouse): Ido1, Indoleamine 2,3-dioxygenase 1 (P28776; by similarity); Tdo2, Tryptophan 2,3-dioxygenase (P48776; by sequence model); Ido2, Indoleamine 2,3-dioxygenase 2 (Q8R0V5; experimental; PMID:17499941)
- Saccharomyces cerevisiae (strain ATCC 204508 / S288c) (Baker's yeast): BNA2, Indoleamine 2,3-dioxygenase (P47125; experimental; PMID:21170645)
- Xanthomonas campestris pv. campestris (strain ATCC 33913 / DSM 3586 / NCPPB 528 / LMG 568 / P 25): kynA, Tryptophan 2,3-dioxygenase (Q8PDA8; experimental; PMID:17197414, PMID:18783250)
- Alteromonas mediterranea (strain DSM 17117 / CIP 110805 / LMG 28347 / Deep ecotype): kynA, Tryptophan 2,3-dioxygenase (B4RUH2; by sequence model)
- Anaeromyxobacter dehalogenans (strain 2CP-C): kynA, Tryptophan 2,3-dioxygenase (Q2IEC3; by sequence model)
- Anaeromyxobacter sp. (strain K): kynA, Tryptophan 2,3-dioxygenase (B4UMQ6; by sequence model)
- Anopheles gambiae (African malaria mosquito): AGAP002721, Tryptophan 2,3-dioxygenase (O77457; by sequence model)
- Arthrobacter sp. (strain FB24): kynA, Tryptophan 2,3-dioxygenase (A0JUV5; by sequence model)
- Aspergillus nanangensis: nanC, Indoleamine 2,3-dioxygenase nanC (A0A6G9KIF9; by similarity)
- Aspergillus terreus (strain NIH 2624 / FGSC A1156): tpzB, Indoleamine 2,3-dioxygenase tpzB (Q0CG33; by similarity)
- Bacillus anthracis: kynA, Tryptophan 2,3-dioxygenase (Q81PQ0; by sequence model)
- Bacillus cereus (strain ATCC 10987 / NRS 248): kynA, Tryptophan 2,3-dioxygenase (Q736W5; by sequence model)
- Bacillus cereus (strain ZK / E33L): kynA, Tryptophan 2,3-dioxygenase (Q63AJ2; by sequence model)
- Bacillus mycoides (strain KBAB4) (Bacillus weihenstephanensis): kynA, Tryptophan 2,3-dioxygenase (A9VHP7; by sequence model)
- Bacillus thuringiensis (strain Al Hakam): kynA, Tryptophan 2,3-dioxygenase (A0REX0; by sequence model)
- Bacillus thuringiensis subsp. konkukian (strain 97-27): kynA, Tryptophan 2,3-dioxygenase (Q6HHX9; by sequence model)
- Bdellovibrio bacteriovorus (strain ATCC 15356 / DSM 50701 / NCIMB 9529 / HD100): kynA, Tryptophan 2,3-dioxygenase (Q6MM37; by sequence model)
- Bordetella bronchiseptica (strain ATCC BAA-588 / NCTC 13252 / RB50) (Alcaligenes bronchisepticus): kynA, Tryptophan 2,3-dioxygenase (Q7WHE8; by sequence model)
- Bordetella parapertussis (strain 12822 / ATCC BAA-587 / NCTC 13253): kynA, Tryptophan 2,3-dioxygenase (Q7W9B7; by sequence model)
- Bordetella pertussis (strain Tohama I / ATCC BAA-589 / NCTC 13251): kynA, Tryptophan 2,3-dioxygenase (Q7VYS6; by sequence model)
- Bos taurus (Bovine): TDO2, Tryptophan 2,3-dioxygenase (Q2KIQ5; by sequence model)
- Bradyrhizobium diazoefficiens (strain JCM 10833 / BCRC 13528 / IAM 13628 / NBRC 14792 / USDA 110): kynA, Tryptophan 2,3-dioxygenase (Q89MN4; by sequence model)
- Bradyrhizobium sp. (strain BTAi1 / ATCC BAA-1182): kynA, Tryptophan 2,3-dioxygenase (A5EQH6; by sequence model)
- Bradyrhizobium sp. (strain ORS 278): kynA, Tryptophan 2,3-dioxygenase (A4YND6; by sequence model)
- Burkholderia ambifaria (strain ATCC BAA-244 / DSM 16087 / CCUG 44356 / LMG 19182 / AMMD) (Burkholderia cepacia (strain AMMD)): kynA, Tryptophan 2,3-dioxygenase (Q0BCE0; by sequence model)
- Burkholderia ambifaria (strain MC40-6): kynA, Tryptophan 2,3-dioxygenase (B1YVH2; by sequence model)
- Burkholderia cenocepacia (strain ATCC BAA-245 / DSM 16553 / LMG 16656 / NCTC 13227 / J2315 / CF5610) (Burkholderia cepacia (strain J2315)): kynA, Tryptophan 2,3-dioxygenase (B4E9J1; by sequence model)
- Burkholderia cenocepacia (strain HI2424): kynA, Tryptophan 2,3-dioxygenase (A0KA02; by sequence model)
- Burkholderia lata (strain ATCC 17760 / DSM 23089 / LMG 22485 / NCIMB 9086 / R18194 / 383): kynA, Tryptophan 2,3-dioxygenase (Q39DG2; by sequence model)
- Burkholderia mallei (strain ATCC 23344): kynA, Tryptophan 2,3-dioxygenase (Q62M99; by sequence model)
- Burkholderia mallei (strain NCTC 10229): kynA, Tryptophan 2,3-dioxygenase (A2S924; by sequence model)
- Burkholderia mallei (strain NCTC 10247): kynA, Tryptophan 2,3-dioxygenase (A3MHE1; by sequence model)
- Burkholderia mallei (strain SAVP1): kynA, Tryptophan 2,3-dioxygenase (A1V193; by sequence model)
- Burkholderia multivorans (strain ATCC 17616 / 249): kynA, Tryptophan 2,3-dioxygenase (A9AGH1; by sequence model)
- Burkholderia orbicola (strain AU 1054): kynA, Tryptophan 2,3-dioxygenase (Q1BU34; by sequence model)
- Burkholderia orbicola (strain MC0-3): kynA, Tryptophan 2,3-dioxygenase (B1JXI9; by sequence model)
- Burkholderia pseudomallei (strain 1106a): kynA, Tryptophan 2,3-dioxygenase (A3NS55; by sequence model)
- Burkholderia pseudomallei (strain 1710b): kynA, Tryptophan 2,3-dioxygenase (Q3JVD8; by sequence model)
- Burkholderia pseudomallei (strain 668): kynA, Tryptophan 2,3-dioxygenase (A3N6H2; by sequence model)
- Burkholderia pseudomallei (strain K96243): kynA, Tryptophan 2,3-dioxygenase (Q63WP5; by sequence model)
- Caenorhabditis briggsae: tdo-2, Tryptophan 2,3-dioxygenase (A8X7X9; by sequence model)
- Caulobacter vibrioides (strain ATCC 19089 / CIP 103742 / CB 15) (Caulobacter crescentus): kynA, Tryptophan 2,3-dioxygenase (Q9A4E8; by sequence model)
- Cupriavidus necator (strain ATCC 17699 / DSM 428 / KCTC 22496 / NCIMB 10442 / H16 / Stanier 337) (Ralstonia eutropha): kynA, Tryptophan 2,3-dioxygenase (Q0K7X7; by sequence model)
- Danio rerio (Zebrafish) (Brachydanio rerio): tdo2a, Tryptophan 2,3-dioxygenase A (A7MBU6; by sequence model); tdo2b, Tryptophan 2,3-dioxygenase B (Q7SY53; by sequence model)
- Dictyostelium discoideum (Social amoeba): tdo, Tryptophan 2,3-dioxygenase (Q55DB4; by sequence model)
- Drosophila ananassae (Fruit fly): v, Tryptophan 2,3-dioxygenase (B3MQP7; by sequence model)
- Drosophila erecta (Fruit fly): v, Tryptophan 2,3-dioxygenase (B3NVC6; by sequence model)
- Drosophila grimshawi (Hawaiian fruit fly) (Idiomyia grimshawi): v, Tryptophan 2,3-dioxygenase (B4JKK1; by sequence model)
- Drosophila mojavensis (Fruit fly): v, Tryptophan 2,3-dioxygenase (B4L629; by sequence model)
- Drosophila persimilis (Fruit fly): v, Tryptophan 2,3-dioxygenase (B4H4U3; by sequence model)
- Drosophila pseudoobscura pseudoobscura (Fruit fly): v, Tryptophan 2,3-dioxygenase (Q29I03; by sequence model)
- Drosophila sechellia (Fruit fly): v, Tryptophan 2,3-dioxygenase (B4IDV8; by sequence model)
- Drosophila simulans (Fruit fly): v, Tryptophan 2,3-dioxygenase (Q24630; by sequence model)
- Drosophila virilis (Fruit fly): v, Tryptophan 2,3-dioxygenase (B4M818; by sequence model)
- Drosophila willistoni (Fruit fly): v, Tryptophan 2,3-dioxygenase (B4MSH7; by sequence model)
- Drosophila yakuba (Fruit fly): v, Tryptophan 2,3-dioxygenase (B4PYW0; by sequence model)
- Erythrobacter litoralis (strain HTCC2594): kynA, Tryptophan 2,3-dioxygenase (Q2N5X1; by sequence model)
- Exiguobacterium artemiae (strain DSM 17290 / CCUG 55495 / CIP 109462 / JCM 13490 / 255-15) (Exiguobacterium sibiricum): kynA, Tryptophan 2,3-dioxygenase (B1YHD4; by sequence model)
- Geobacillus thermodenitrificans (strain NG80-2): kynA, Tryptophan 2,3-dioxygenase (A4IT59; by sequence model)
- Herpetosiphon aurantiacus (strain ATCC 23779 / DSM 785 / 114-95): kynA, Tryptophan 2,3-dioxygenase (A9B4J6; by sequence model)
- Kineococcus radiotolerans (strain ATCC BAA-149 / DSM 14245 / SRS30216): kynA, Tryptophan 2,3-dioxygenase (A6W961; by sequence model)
- Mayetiola destructor (Hessian fly): Tryptophan 2,3-dioxygenase (Q2LD53; by sequence model)
- Myxococcus xanthus (strain DK1622): kynA, Tryptophan 2,3-dioxygenase (Q1CVR6; by sequence model)
- Nocardioides sp. (strain ATCC BAA-499 / JS614): kynA, Tryptophan 2,3-dioxygenase (A1SG03; by sequence model)
- Paraburkholderia phytofirmans (strain DSM 17436 / LMG 22146 / PsJN) (Burkholderia phytofirmans): kynA, Tryptophan 2,3-dioxygenase (B2SY86; by sequence model)
- Penicillium citrinum: Indoleamine 2,3-dioxygenase qulI (P0DUR8; by similarity)
- Polaromonas naphthalenivorans (strain CJ2): kynA, Tryptophan 2,3-dioxygenase (A1VRP1; by sequence model)
- Polaromonas sp. (strain JS666 / ATCC BAA-500): kynA, Tryptophan 2,3-dioxygenase (Q126P7; by sequence model)
- Pseudomonas aeruginosa (strain ATCC 15692 / DSM 22644 / CIP 104116 / JCM 14847 / LMG 12228 / 1C / PRS 101 / PAO1): kynA, Tryptophan 2,3-dioxygenase (Q9I0Q7; by sequence model)
- Pseudomonas aeruginosa (strain UCBPP-PA14): kynA, Tryptophan 2,3-dioxygenase (Q02N70; by sequence model)
- Pseudomonas fluorescens: kynA, Tryptophan 2,3-dioxygenase (Q84HF6; by sequence model)
- Pseudomonas fluorescens (strain ATCC BAA-477 / NRRL B-23932 / Pf-5): kynA, Tryptophan 2,3-dioxygenase (Q4KIP3; by sequence model)
- Ralstonia nicotianae (strain ATCC BAA-1114 / GMI1000) (Ralstonia solanacearum): kynA2, Tryptophan 2,3-dioxygenase 2 (Q8XRY7; by sequence model); kynA1, Tryptophan 2,3-dioxygenase 1 (Q8Y1D2; by sequence model)
- Ralstonia pickettii (strain 12J): kynA, Tryptophan 2,3-dioxygenase (B2U7J7; by sequence model)
- Rattus norvegicus (Rat): Ido2, Indoleamine 2,3-dioxygenase 2 (F1LV46; by similarity); Tdo2, Tryptophan 2,3-dioxygenase (P21643; by sequence model); Ido1, Indoleamine 2,3-dioxygenase 1 (Q9ERD9; by similarity)
- Rhodococcus jostii (strain RHA1): kynA, Tryptophan 2,3-dioxygenase (Q0SFS2; by sequence model)
- Ruegeria pomeroyi (strain ATCC 700808 / DSM 15171 / DSS-3) (Silicibacter pomeroyi): kynA, Tryptophan 2,3-dioxygenase (Q5LKH2; by sequence model)
- Ruegeria sp. (strain TM1040) (Silicibacter sp.): kynA, Tryptophan 2,3-dioxygenase (Q1GEF8; by sequence model)
- Saccharopolyspora erythraea (strain ATCC 11635 / DSM 40517 / JCM 4748 / NBRC 13426 / NCIMB 8594 / NRRL 2338): kynA, Tryptophan 2,3-dioxygenase (A4FH01; by sequence model)
- Serratia proteamaculans (strain 568): kynA, Tryptophan 2,3-dioxygenase (A8GG83; by sequence model)
- Shewanella woodyi (strain ATCC 51908 / MS32): kynA, Tryptophan 2,3-dioxygenase (B1KJM2; by sequence model)
- Sorangium cellulosum (strain So ce56) (Polyangium cellulosum (strain So ce56)): kynA, Tryptophan 2,3-dioxygenase (A9FU01; by sequence model)
- Stenotrophomonas maltophilia (strain K279a): kynA, Tryptophan 2,3-dioxygenase (B2FKN7; by sequence model)
- Tribolium castaneum (Red flour beetle): Tryptophan 2,3-dioxygenase (Q95NN1; by sequence model)
- Xanthomonas campestris pv. campestris (strain 8004): kynA, Tryptophan 2,3-dioxygenase (Q4UZJ5; by sequence model)
- Xanthomonas campestris pv. campestris (strain B100): kynA, Tryptophan 2,3-dioxygenase (B0RMW5; by sequence model)
- Xanthomonas citri pv. citri (strain 306): kynA, Tryptophan 2,3-dioxygenase (Q8PQ80; by sequence model)
- Xanthomonas euvesicatoria pv. vesicatoria (strain 85-10) (Xanthomonas campestris pv. vesicatoria): kynA, Tryptophan 2,3-dioxygenase (Q3BYF4; by sequence model)
- Xanthomonas oryzae pv. oryzae (strain KACC10331 / KXO85): kynA, Tryptophan 2,3-dioxygenase (Q5GVE4; by sequence model)
- Xanthomonas oryzae pv. oryzae (strain MAFF 311018): kynA, Tryptophan 2,3-dioxygenase (Q2NYM2; by sequence model)
- Xanthomonas oryzae pv. oryzae (strain PXO99A): kynA, Tryptophan 2,3-dioxygenase (B2SM13; by sequence model)
- Xenopus laevis (African clawed frog): tdo2, Tryptophan 2,3-dioxygenase (Q5U4U6; by sequence model)
- Xenopus tropicalis (Western clawed frog) (Silurana tropicalis): tdo2, Tryptophan 2,3-dioxygenase (Q5EBG2; by sequence model)

Literature: PMID:10731095, PMID:12766158, PMID:18282734
